Pathway: 1,4-dihydroxy-2-naphthoate biosynthesis
Organism: Prochlorococcus marinus (strain SARG / CCMP1375 / SS120)

Class: Quinol/quinone metabolism

Sub-pathway: 1,4-dihydroxy-2-naphthoate from chorismate
Step 2 of 7: 2-succinyl-5-enolpyruvyl-6-hydroxy-3-cyclohexene-1-carboxylate synthase, gene menD (Pro_1054), UniProt Q7VBN8, EC 2.2.1.9
  isochorismate + 2-oxoglutarate + H(+) = 5-enolpyruvoyl-6-hydroxy-2-succinyl-cyclohex-3-ene-1-carboxylate + CO2 [RHEA:25593]
  Cofactors: Mg(2+), Mn(2+), thiamine diphosphate
  Evidence for the pathway: by sequence model
Step 7 of 7: 1,4-dihydroxy-2-naphthoyl-CoA hydrolase, gene Pro_0198, UniProt Q7VE16, EC 3.1.2.28
  1,4-dihydroxy-2-naphthoyl-CoA + H2O = 1,4-dihydroxy-2-naphthoate + CoA + H(+) [RHEA:26309]
  Function: Catalyzes the hydrolysis of 1,4-dihydroxy-2-naphthoyl-CoA (DHNA-CoA) to 1,4-dihydroxy-2-naphthoate (DHNA), a reaction involved in phylloquinone (vitamin K1) biosynthesis.
  Evidence for the pathway: by sequence model
